Curated chemical-gene interactions, Comparative Toxicogenomics Database
Organism: Mus musculus

Effects on cell and tissue processes:
- [Zearalenone affects metabolic process] which results in increased abundance of the compound, in Liver (PMID 34537261)

Compound: armillaric acid (MeSH C064497)
